MNXR141017: protein-N(pi)-phosphohistidine--D-glucose phosphotransferase

Reaction: 2-Deoxy-D-glucose [side 1] + an [HPr protein]-Npi-phospho-L-histidine [side 2] = an [HPr]-L-histidine [side 2] + 2-deoxy-D-glucose 6-phosphate [side 2]
Mass and charge balanced. Transport between compartments.
EC numbers: 2.7.1.199 (protein-N(pi)-phosphohistidine--D-glucose phosphotransferase)

The same reaction in each source database:
- MetaCyc TRANS-RXN0-540: an [HPr protein]-Npi-phospho-L-histidine [inside] + 2-deoxy-D-glucose [outside] => an [HPr]-L-histidine [inside] + 2-deoxy-D-glucose 6-phosphate [inside]
